Organism: Kluyveromyces lactis (strain ATCC 8585 / CBS 2359 / DSM 70799 / NBRC 1267 / NRRL Y-1140 / WM37) (Yeast) (Candida sphaerica)

Member: Chitobiosyldiphosphodolichol beta-mannosyltransferase, gene ALG1 (KLLA0B09405g), UniProt Q6CVU2, EC 2.4.1.142
  an N,N'-diacetylchitobiosyl-diphospho-di-trans,poly-cis-dolichol + GDP-alpha-D-mannose => a beta-D-Man-(1->4)-beta-D-GlcNAc-(1->4)-alpha-D-GlcNAc-diphospho-di-trans,poly-cis-dolichol + GDP + H(+) [RHEA:13865]
  Location: Endoplasmic reticulum membrane; Single-pass membrane protein
  Evidence for the pathway: by similarity
Member: Dol-P-Glc:Glc(2)Man(9)GlcNAc(2)-PP-Dol alpha-1,2-glucosyltransferase, gene ALG10 (KLLA0E15884g), UniProt Q6CN27, EC 2.4.1.256
  an alpha-D-Glc-(1->3)-alpha-D-Glc-(1->3)-alpha-D-Man-(1->2)-alpha-D-Man-(1->2)-alpha-D-Man-(1->3)-[alpha-D-Man-(1->2)-alpha-D-Man-(1->3)-[alpha-D-Man-(1->2)-alpha-D-Man-(1->6)]-alpha-D-Man-(1->6)]-beta-D-Man-(1->4)-beta-D-GlcNAc-(1->4)-alpha-D-GlcNAc-diphospho-di-trans,poly-cis-dolichol + a di-trans,poly-cis-dolichyl beta-D-glucosyl phosphate => a alpha-D-Glc-(1->2)-alpha-D-Glc-(1->3)-alpha-D-Glc-(1->3)-alpha-D-Man-(1->2)-alpha-D-Man-(1->2)-alpha-D-Man-(1->3)-[alpha-D-Man-(1->2)-alpha-D-Man-(1->3)-[alpha-D-Man-(1->2)-alpha-D-Man-(1->6)]-alpha-D-Man-(1->6)]-beta-D-Man-(1->4)-beta-D-GlcNAc-(1->4)-alpha-D-GlcNAc-diphospho-di-trans,poly-cis-dolichol + a di-trans,poly-cis-dolichyl phosphate + H(+) [RHEA:29543]
  Location: Endoplasmic reticulum membrane; Multi-pass membrane protein
  Evidence for the pathway: by similarity
Member: GDP-Man:Man(3)GlcNAc(2)-PP-Dol alpha-1,2-mannosyltransferase, gene ALG11 (KLLA0F03817g), UniProt Q6CLD6, EC 2.4.1.131
  an alpha-D-Man-(1->3)-[alpha-D-Man-(1->6)]-beta-D-Man-(1->4)-beta-D-GlcNAc-(1->4)-alpha-D-GlcNAc-diphospho-di-trans,poly-cis-dolichol + 2 GDP-alpha-D-mannose => an alpha-D-Man-(1->2)-alpha-D-Man-(1->2)-alpha-D-Man-(1->3)-[alpha-D-Man-(1->6)]-beta-D-Man-(1->4)-beta-D-GlcNAc-(1->4)-alpha-D-GlcNAc-diphospho-di-trans,poly-cis-dolichol + 2 GDP + 2 H(+) [RHEA:29523]
  Location: Endoplasmic reticulum membrane; Single-pass membrane protein
  Evidence for the pathway: by similarity
Member: Alpha-1,3/1,6-mannosyltransferase ALG2, gene ALG2 (KLLA0B02420g), UniProt Q6CWQ0, EC 2.4.1.132, 2.4.1.257
  a beta-D-Man-(1->4)-beta-D-GlcNAc-(1->4)-alpha-D-GlcNAc-diphospho-di-trans,poly-cis-dolichol + GDP-alpha-D-mannose => an alpha-D-Man-(1->3)-beta-D-Man-(1->4)-beta-D-GlcNAc-(1->4)-alpha-D-GlcNAc-diphospho-di-trans,poly-cis-dolichol + GDP + H(+) [RHEA:29515]
  an alpha-D-Man-(1->3)-beta-D-Man-(1->4)-beta-D-GlcNAc-(1->4)-alpha-D-GlcNAc-diphospho-di-trans,poly-cis-dolichol + GDP-alpha-D-mannose => an alpha-D-Man-(1->3)-[alpha-D-Man-(1->6)]-beta-D-Man-(1->4)-beta-D-GlcNAc-(1->4)-alpha-D-GlcNAc-diphospho-di-trans,poly-cis-dolichol + GDP + H(+) [RHEA:29519]
  Location: Endoplasmic reticulum membrane; Multi-pass membrane protein
  Evidence for the pathway: by similarity
Member: Dol-P-Man:Man(5)GlcNAc(2)-PP-Dol alpha-1,3-mannosyltransferase, gene ALG3 (KLLA0E20823g), UniProt Q6CMF1, EC 2.4.1.258
  an alpha-D-Man-(1->2)-alpha-D-Man-(1->2)-alpha-D-Man-(1->3)-[alpha-D-Man-(1->6)]-beta-D-Man-(1->4)-beta-D-GlcNAc-(1->4)-alpha-D-GlcNAc-diphospho-di-trans,poly-cis-dolichol + a di-trans,poly-cis-dolichyl beta-D-mannosyl phosphate => an alpha-D-Man-(1->2)-alpha-D-Man-(1->2)-alpha-D-Man-(1->3)-[alpha-D-Man-(1->3)-alpha-D-Man-(1->6)]-beta-D-Man-(1->4)-beta-D-GlcNAc-(1->4)-alpha-D-GlcNAc-diphospho-di-trans,poly-cis-dolichol + a di-trans,poly-cis-dolichyl phosphate + H(+) [RHEA:29527]
  Location: Endoplasmic reticulum membrane; Multi-pass membrane protein
  Function: Dol-P-Man:Man(5)GlcNAc(2)-PP-Dol alpha-1,3-mannosyltransferase that operates in the biosynthetic pathway of dolichol-linked oligosaccharides, the glycan precursors employed in protein asparagine (N)-glycosylation. The assembly of dolichol-linked oligosaccharides begins on the cytosolic side of the endoplasmic reticulum membrane and finishes in its lumen. The sequential addition of sugars to dolichol pyrophosphate produces dolichol-linked oligosaccharides containing fourteen sugars, including two GlcNAcs, nine mannoses and three glucoses. Once assembled, the oligosaccharide is transferred from the lipid to nascent proteins by oligosaccharyltransferases. In the lumen of the endoplasmic reticulum, adds the first dolichyl beta-D-mannosyl phosphate derived mannose in an alpha-1,3 linkage to Man(5)GlcNAc(2)-PP-dolichol to produce Man(6)GlcNAc(2)-PP-dolichol.
  Evidence for the pathway: by similarity
Member: Dolichyl pyrophosphate Glc1Man9GlcNAc2 alpha-1,3-glucosyltransferase, gene ALG8 (KLLA0F16621g), UniProt Q6CJR2, EC 2.4.1.265
  an alpha-D-Glc-(1->3)-alpha-D-Man-(1->2)-alpha-D-Man-(1->2)-alpha-D-Man-(1->3)-[alpha-D-Man-(1->2)-alpha-D-Man-(1->3)-[alpha-D-Man-(1->2)-alpha-D-Man-(1->6)]-alpha-D-Man-(1->6)]-beta-D-Man-(1->4)-beta-D-GlcNAc-(1->4)-alpha-D-GlcNAc-diphospho-di-trans,poly-cis-dolichol + a di-trans,poly-cis-dolichyl beta-D-glucosyl phosphate => an alpha-D-Glc-(1->3)-alpha-D-Glc-(1->3)-alpha-D-Man-(1->2)-alpha-D-Man-(1->2)-alpha-D-Man-(1->3)-[alpha-D-Man-(1->2)-alpha-D-Man-(1->3)-[alpha-D-Man-(1->2)-alpha-D-Man-(1->6)]-alpha-D-Man-(1->6)]-beta-D-Man-(1->4)-beta-D-GlcNAc-(1->4)-alpha-D-GlcNAc-diphospho-di-trans,poly-cis-dolichol + a di-trans,poly-cis-dolichyl phosphate + H(+) [RHEA:31307]
  Location: Endoplasmic reticulum membrane; Multi-pass membrane protein
  Evidence for the pathway: by similarity
Member: Guanosine-diphosphatase, gene GDA1 (KLLA0F16863g), UniProt Q9HEM6, EC 3.6.1.42
  GDP + H2O = GMP + phosphate + H(+) [RHEA:22156]
  Location: Golgi apparatus membrane; Single-pass type II membrane protein
  Function: After transfer of sugars to endogenous macromolecular acceptors, the enzyme converts nucleoside diphosphates to nucleoside monophosphates which in turn exit the Golgi lumen in a coupled antiporter reaction, allowing entry of additional nucleotide sugar from the cytosol.
Member: Man(5)GlcNAc(2)-PP-dolichol translocation protein RFT1, gene RFT1 (KLLA0E10439g), UniProt P40913
  Location: Endoplasmic reticulum membrane; Multi-pass membrane protein
  Function: Intramembrane glycolipid transporter that operates in the biosynthetic pathway of dolichol-linked oligosaccharides, the glycan precursors employed in protein asparagine (N)-glycosylation. The sequential addition of sugars to dolichol pyrophosphate produces dolichol-linked oligosaccharides containing fourteen sugars, including two GlcNAcs, nine mannoses and three glucoses. Once assembled, the oligosaccharide is transferred from the lipid to nascent proteins by oligosaccharyltransferases. The assembly of dolichol-linked oligosaccharides begins on the cytosolic side of the endoplasmic reticulum membrane and finishes in its lumen. RFT1 could mediate the translocation of the cytosolically oriented intermediate DolPP-GlcNAc2Man5, produced by ALG11, into the ER lumen where dolichol-linked oligosaccharides assembly continues. However, the intramembrane lipid transporter activity could not be confirmed in vitro.
  Evidence for the pathway: by similarity

Pathway: protein glycosylation (protein modification) in Kluyveromyces lactis (strain ATCC 8585 / CBS 2359 / DSM 70799 / NBRC 1267 / NRRL Y-1140 / WM37) (Yeast) (Candida sphaerica).
